Pathway figure: Corticosterone-induced postpartum depression induces depression-like behavior and impairs hippocampal neurogenesis in adolescent offspring via HPA axis and BDNF-mTOR pathway
Paper: Corticosterone-induced postpartum depression induces depression-like behavior and impairs hippocampal neurogenesis in adolescent offspring via HPA axis and BDNF-mTOR pathway. Hongxiao Xie, et al. Neurobiol Stress. 2025 Jan;34(NA). PMC11772995, F6
Possible Homo sapiens genes, matched automatically to the figure's text: CORT, CRH, BDNF, MTOR, DCX

Caption: CORT-induced PPD leads hyperactive HPA axis in offspring, which inhibits the BDNF-mTOR signaling pathway, impairs hippocampal synaptic protein and neurogenesis in offspring, and ultimately result in depressive-like behaviors, and learning and memory deficits in adolescent offspring mice. (Created By Biorender)
